A compound

## Properties
Formula: C44H51O23
Exact mass: 947.2821
Mol weight: 947.86

## Reactions
Petunidin-3-(p-coumaroyl)-rutinoside-5-glucoside <=> this compound (R07906, EC 2.1.1.-)
Delphinidin-3-(p-coumaroyl)-rutinoside-5-glucoside <=> this compound (R07907, EC 2.1.1.-)

## Pathways
Anthocyanin biosynthesis (map00942)

## Classification
Lipids > PK  Polyketides > PK12 Flavonoids > PK1201 Anthocyanidins
Phytochemical compounds > Flavonoids > Flavonoids > Anthocyanidins and anthocyanins
Glycosides > O-glycosides > Anthocyanin glycosides > Glycosylated delphinidin

The compound described above: Malvidin-3-(p-coumaroyl)-rutinoside-5-glucoside
KEGG compound C16296

## Cross-references
PubChem: 47205604
ChEBI: 80432
LIPIDMAPS: LMPK12010393
NIKKAJI: J674.364A
